One subsystem of OptFlux repository model iOD907, a genome-scale metabolic model of Kluyveromyces lactis NRRL Y-1140: 3 reactions and 3 genes.

1. R00994 C3 (2-Oxobutanoate+CO2+NADH+H+=>D-erythro-3-Methylmalate+NAD+), EC 1.1.1.85
   C00004 NADH + C00109 2-Oxobutanoate + C00011 CO2 + C00080 H+ -> C00003 NAD+ + C06032 D-erythro-3-Methylmalate  (cytoplasmic)
   Genes: LEU2_KLLA0D04906g

2. R00226 C4 (2Pyruvate=>(S)-2-Acetolactate+CO2), EC 2.2.1.6
   2 C00022 Pyruvate -> C00011 CO2 + C06010 (S)-2-Acetolactate  (mitochondrial)
   Genes: ILV6_KLULA_KLLA0F12364g and ILV2_KLULA_KLLA0B12584g

3. R00994 C4 (2-Oxobutanoate+CO2+NADH+H+=>D-erythro-3-Methylmalate+NAD+), EC 1.1.1.85
   C00004 NADH + C00109 2-Oxobutanoate + C00011 CO2 + C00080 H+ -> C00003 NAD+ + C06032 D-erythro-3-Methylmalate  (mitochondrial)
   Genes: LEU2_KLLA0D04906g

Subsystem: C5-Branched dibasic acid metabolism and Valine, leucine and isoleucine biosynthesis